EC 1.1.1.257: 4-(hydroxymethyl)benzenesulfonate dehydrogenase

Reaction catalysed:
- 4-(hydroxymethyl)benzenesulfonate + NAD(+) = 4-formylbenzenesulfonate + NADH + H(+)
Comments:
- Involved in the toluene-4-sulfonate degradation pathway in Comamonas testosteroni.
Class: Oxidoreductases (EC 1.-.-.-) > Acting on the CH-OH group of donors (EC 1.1.-.-) > With NAD(+) or NADP(+) as acceptor (EC 1.1.1.-)
Rhea reactions: 4-(hydroxymethyl)benzenesulfonate + NAD(+) = 4-formylbenzenesulfonate + NADH + H(+) (RHEA:24412)

Swiss-Prot proteins (1 in 1 organisms):
- Comamonas testosteroni (Pseudomonas testosteroni): tsaC1 (P94681)
